Six2 (MGI:MGI:102778)
GO-CAM causal activity model. Organism: Mus musculus.

Annotated activities:
- Six2 has DNA-binding transcription factor activity [PMID 15327782]
- Six2 acts causally upstream of or within positive regulation of transcription by RNA polymerase II (input Gdnf) [PMID 15327782]
- Six2 acts causally upstream of or within embryonic cranial skeleton morphogenesis [PMID 20515681]
- Six2 acts causally upstream of or within protein import into nucleus [PMID 16024294]
- Six2 acts causally upstream of or within positive regulation of transcription by RNA polymerase II (input Six2) [PMID 15327782]
- Six2 acts causally upstream of or within condensed mesenchymal cell proliferation [PMID 26116661]
- Six2 acts causally upstream of or within embryonic skeletal system morphogenesis [PMID 15634706]
- Six2 acts causally upstream of or within negative regulation of cell differentiation (occurs in metanephric mesenchyme) [PMID 17036046]
- Six2 acts causally upstream of or within metanephros development (results in development of metanephric mesenchyme) [PMID 17036046]
- Six2 acts causally upstream of or within chondrocyte differentiation (results in acquisition of features of chondrocyte) [PMID 20515681]
- Six2 acts causally upstream of or within cell population proliferation (acts on population of chondrocyte) [PMID 20515681]
- Six2 acts causally upstream of or within middle ear morphogenesis [PMID 15634706]
- Six2 has sequence-specific DNA binding; input Atp1a1 [PMID 8814301]
- Six2 has sequence-specific DNA binding; input Six2 [PMID 15327782]
- Six2 has sequence-specific DNA binding; input Gdnf [PMID 15327782]
Other statements:
- Six2 (located in nucleus) [PMID 15327782]